Mitochondrial PHB2/OMA1/DELE1 Pathway Cooperates with Endoplasmic Reticulum Stress to Facilitate the Response to Chemotherapeutics in Ovarian Cancer
The Mitochondrial PHB2/OMA1/DELE1 Pathway Cooperates with Endoplasmic Reticulum Stress to Facilitate the Response to Chemotherapeutics in Ovarian Cancer. Meiyu Cheng, et al. Int J Mol Sci. 2022 Feb;23(3):1320. PMC8835964, F8

The mitochondrial PHB2/OMA1/DELE1 pathway cooperates with endoplasmic reticulum stress to induce ovarian cancer cell death. Destruction of the prohibitin 2 (PHB2)/stomatin-like protein 2 (STOML2) complex releases OMA1 protease activity. Activated OMA1 cleaves optic atrophy 1 (OPA1) and DELE1, resulting in mitochondrial cristae remodeling and DELE1’s cytoplasmic interaction with EIF2AK1. Activated EIF2AK1 cooperates with EIF2AK3 to induce EIF2S1 phosphorylation, promoting the transfer of ATF4 into the nucleus and the upregulation of DDIT3 and ATF5. Then, pro-apoptotic proteins, BBC3, BCL2L11 and PMAIP1, are upregulated and anti-apoptotic protein MCL1 is downregulated, triggering accumulation of BAX and BAK1 on the mitochondrial outer membrane (MOM) and the rupture of the MOM. Under the coordination of mitochondrial inner and outer membranes, cytochrome c is released, and the cell dies. Green arrows indicate positive regulation; red arrow indicates negative regulation.

Automatic matches of the figure's words to Homo sapiens gene names (unchecked): PHB2, STOML2, DELE1, OMA1, OPA1, EIF2AK1, BAX, BAK1, EIF2S1, EIF2AK3, BCL2L11, BBC3, PMAIP1, MCL1, ATF4, ATF5, DDIT3
Automatic matches of the figure's words to Mus musculus gene names (unchecked): Phb2, Stoml2, Dele1, Oma1, Opa1, Eif2ak1, Bax, Bak1, Eif2s1, Eif2ak3, Bcl2l11, Bbc3, Pmaip1, Mcl1, Atf4, Atf5, Ddit3
